1-phosphatidylinositol 4,5-bisphosphate phosphodiesterase delta-4 (PLCD4, UniProt Q9BRC7)

Organism: Homo sapiens
Cofactors: Calcium
EC: 3.1.4.11

Reactions catalysed
PIP2(16:0/20:3(8Z,11Z,14Z)) => Inositol 1,4,5-trisphosphate + DG(14:0/14:1(9Z)/0:0)

Function
Hydrolyzes the phosphatidylinositol 4,5-bisphosphate (PIP2) to generate 2 second messenger molecules diacylglycerol (DAG) and inositol 1,4,5-trisphosphate (IP3). DAG mediates the activation of protein kinase C (PKC), while IP3 releases Ca(2+) from intracellular stores. Required for acrosome reaction in sperm during fertilization, probably by acting as an important enzyme for intracellular Ca(2+) mobilization in the zona pellucida-induced acrosome reaction. May play a role in cell growth. Modulates the liver regeneration in cooperation with nuclear PKC. Overexpression up-regulates the Erk signaling pathway and proliferation.